Pectin degradation in Xanthomonas campestris pv. campestris (strain 8004)

Class: Glycan metabolism

Sub-pathway: 2-dehydro-3-deoxy-D-gluconate from pectin
Step 4 of 5: 4-deoxy-L-threo-5-hexosulose-uronate ketol-isomerase, gene kduI (XC_0160), UniProt Q4V0C6, EC 5.3.1.17
  5-dehydro-4-deoxy-D-glucuronate = 3-deoxy-D-glycero-2,5-hexodiulosonate [RHEA:23896]
  Cofactors: Zn(2+)
  Function: Catalyzes the isomerization of 5-dehydro-4-deoxy-D-glucuronate to 3-deoxy-D-glycero-2,5-hexodiulosonate.
  Evidence for the pathway: by sequence model
